Type: protein
Organism: Homo sapiens

Targets:
[this protein] is a component of SF3b (complex). PMID 32140746
[this protein] is a component of U2 snRNP complex (complex). PMID 30765414

Regulator: PHF5A
Identifier: Q7RTV0
Protein name: PHD finger-like domain-containing protein 5A